MNXR161256: Phospholipid: diacylglycerol acyltransferase (16:1(9Z)/20:5(5Z,8Z,11Z,14Z,17Z)/22:6(4Z,7Z,10Z,13Z,16Z,19Z))

Reaction: 1,2-Diacyl-sn-glycerol(16:1(9Z)/20:5(5Z,8Z,11Z,14Z,17Z)) (MNXM1091529) + Phosphatidylethanolamine(20:5(5Z,8Z,11Z,14Z,17Z)/22:6(4Z,7Z,10Z,13Z,16Z,19Z)) (MNXM1093908) = 1-20:5(5Z,8Z,11Z,14Z,17Z)-2-lysophosphatidylethanolamine (MNXM1091657) + Triacylglycerol (16:1(9Z)/20:5(5Z,8Z,11Z,14Z,17Z)/22:6(4Z,7Z,10Z,13Z,16Z,19Z)) (MNXM1094211)
Not balanced or not checked.
Compounds:
- 1,2-Diacyl-sn-glycerol(16:1(9Z)/20:5(5Z,8Z,11Z,14Z,17Z)) (MNXM1091529; biggM:12dgr1619Z205n3)
- Phosphatidylethanolamine(20:5(5Z,8Z,11Z,14Z,17Z)/22:6(4Z,7Z,10Z,13Z,16Z,19Z)) (MNXM1093908; biggM:pe205n3226n3)
- 1-20:5(5Z,8Z,11Z,14Z,17Z)-2-lysophosphatidylethanolamine (MNXM1091657; biggM:1agpe205)
- Triacylglycerol (16:1(9Z)/20:5(5Z,8Z,11Z,14Z,17Z)/22:6(4Z,7Z,10Z,13Z,16Z,19Z)) (MNXM1094211; biggM:tag1619Z205n3226n3)

The same reaction in each source database:
- BiGG PLDAGAT_HDE_EPA_DHA_PE_14_c (Phospholipid: diacylglycerol acyltransferase (16:1(9Z)/20:5(5Z,8Z,11Z,14Z,17Z)/22:6(4Z,7Z,10Z,13Z,16Z,19Z))): 1-20:5(5Z,8Z,11Z,14Z,17Z)-2-lysophosphatidylethanolamine + Triacylglycerol (16:1(9Z)/20:5(5Z,8Z,11Z,14Z,17Z)/22:6(4Z,7Z,10Z,13Z,16Z,19Z)) = 1,2-Diacyl-sn-glycerol(16:1(9Z)/20:5(5Z,8Z,11Z,14Z,17Z)) + Phosphatidylethanolamine(20:5(5Z,8Z,11Z,14Z,17Z)/22:6(4Z,7Z,10Z,13Z,16Z,19Z))
